Pathway figure: Metabolic engineering strategies for de novo biosynthesis of sterols and steroids in yeast
Paper: Metabolic engineering strategies for de novo biosynthesis of sterols and steroids in yeast. Yuehao Gu, et al. Bioresour Bioprocess. 2021 Dec;8(1):110. PMC10992410, F1

Caption: Examples of sterols and steroids. The endogenous sterol pathway in yeast is highlighted in yellow, heterogenous synthesis of animal-derived sterols in yeast is highlighted in red, heterogenous synthesis of phytosterols in yeast is highlighted in green and steroids derived from sterols are highlighted in blue. Solid arrows represent de novo routes examined in yeast and dashed arrows indicate potential synthetic pathways. De novo biosynthesis of the steroidal compounds marked in blue are not yet realized in yeast
